A glycan

Properties:
Mass: 1057
Composition: (Gal)3 (GlcNAc)2 (LFuc)1

This glycan is (Gal)3 (GlcNAc)2 (LFuc)1.
KEGG glycan G06303

Cross-references:
CCSD
GlyTouCan: G94008TO
JCGGDB: JCGG-STR012354
